Pathway figure: The role of VEGF in angiogenesis-osteogenesis coupling during intramembranous ossification-mediated bone repair
Paper: The roles of vascular endothelial growth factor in bone repair and regeneration. Kai Hu, et al. Bone. ;91:30-38. PMC4996701, F3

Caption: The role of VEGF in angiogenesis-osteogenesis coupling during intramembranous ossification-mediated bone repair. Intramembranous bone formation relies on coupling of angiogenesis and osteogenesis, and VEGF has an essential role in this process. Stimulated by hypoxia during inflammation, osteoblasts release factors, including VEGF via the HIF-1α pathway. VEGF can act through its receptors on endothelial cells to induce angiogenesis, thereby increasing the supply of oxygen and nutrients required for osteogenesis. Increased vascularization may also lead to influx of skeletal stem cells and/or (pre)osteoblasts and to elevated levels of endothelium-derived osteogenic growth factors, such as BMP2 or BMP4, and anabolic signals to further promote osteoblast differentiation and mineralization. Maturating osteoblasts also generate angiogenic factors, including PDGF and VEGF. During bone repair, physiological levels of VEGF are critical for the outcome. Too little VEGF may interrupt communication between bone and blood vessels, resulting in a compromised bone healing. Too much VEGF has detrimental effects on bone repair, likely due to inhibition of osteoblastic maturation and mineralization via stimulated VEGFR2 signaling, and/or caused by recruitment of osteoclasts that resorb the newly formed bone. (Modified from the supplemental Figure 14 in J Clin Invest. 2016;126(2):509-526.)
